Organism: Homo sapiens
Source: CollecTRI2
Regulator class: candidate transcription cofactor
Content: signed links from curated resources and from text mining of abstracts (ExTRI2); counts in brackets are statements of an increase or a decrease

Activated targets (9):
- ADAM17 (ADAM metallopeptidase domain 17): ExTRI2 (2 up, 0 down); PMID 38172445
- CCND1 (cyclin D1): ExTRI2; PMID 35761807
- HES1 (hes family bHLH transcription factor 1): ExTRI2 (2 up, 0 down); PMID 31891681, 35761807
- HES5 (hes family bHLH transcription factor 5): ExTRI2; PMID 35761807
- HEY1 (hes related family bHLH transcription factor with YRPW motif 1): ExTRI2; PMID 35761807
- HEY2 (hes related family bHLH transcription factor with YRPW motif 2): ExTRI2; PMID 35761807
- MYC (MYC proto-oncogene, bHLH transcription factor): ExTRI2; PMID 35761807
- NOTCH1 (notch receptor 1): ExTRI2; PMID 35761807
- NOTCH4 (notch receptor 4): ExTRI2; PMID 35761807

Repressed targets (3):
- CDKN1A (cyclin dependent kinase inhibitor 1A): ExTRI2 (1 up, 1 down); PMID 31545368, 35761807
- RPL23 (ribosomal protein L23): ExTRI2 (2 up, 3 down); PMID 29991511
- TP53 (tumor protein p53): ExTRI2 (0 up, 10 down); PMID 31545368, 27856536, 29991511, 35171268, 28722511, 31903119

Targets with no sign in the literature, given a positive sign by the database's default rules (16):
- ABCC1 (ATP binding cassette subfamily C member 1 (ABCC1 blood group)): ExTRI2; PMID 33688204
- CCNA2 (cyclin A2): ExTRI2; PMID 33688204
- CCNB1 (cyclin B1): ExTRI2; PMID 31891681, 33688204
- CDH1 (cadherin 1): ExTRI2; PMID 31891681
- CDH2 (cadherin 2): ExTRI2; PMID 31891681
- CDK1 (cyclin dependent kinase 1): ExTRI2; PMID 31891681
- DCTN6 (dynactin subunit 6): ExTRI2; PMID 31891681
- GSTP1 (glutathione S-transferase pi 1): ExTRI2; PMID 33688204
- MDM2 (MDM2 proto-oncogene): ExTRI2; PMID 31545368
- MTA1 (metastasis associated 1): ExTRI2; PMID 33688204
- MTA2 (metastasis associated 1 family member 2): ExTRI2; PMID 33688204
- PCNA (proliferating cell nuclear antigen): ExTRI2; PMID 33688204
- SNAI1 (snail family transcriptional repressor 1): ExTRI2; PMID 31891681
- TJP1 (tight junction protein 1): ExTRI2; PMID 31891681
- VIM (vimentin): ExTRI2; PMID 31891681
- ZEB1 (zinc finger E-box binding homeobox 1): ExTRI2; PMID 31891681

Regulator: GRWD1 (glutamate rich WD repeat containing 1)
